Pathway figure: Differentiation of progenitors in the liver: a matter of local choice
Paper: Differentiation of progenitors in the liver: a matter of local choice. Luke Boulter, et al. J Clin Invest. 2013 May 1;123(5):1867-1873. PMC3635730, F1

Caption: (A) During liver development, the liver bud is specified from the remainder of the endoderm by Wnt expression from the cardiac mesoderm. HSC, hepatic stellate cell. (B) Once specified, the endoderm matures into fetal hepatoblasts that are capable of bilineage differentiation into hepatocytes and cholangiocytes. (C) Spatial heterogeneity across the developing liver results in the specification of the ductal plate though activation of the Notch signaling pathway, in close proximity to what will ultimately become the portal tract. (D) Once specified, the ductal plate is patterned, and the side adjacent to the portal mesenchyme closely associates with laminin and expresses high levels of Sox9, whereas the side adjacent to the developing parenchyma expresses TGF-β–mediated C/EBP and contributes to zone-1 hepatocytes.
